Coq4, coenzyme Q4 (Rattus norvegicus)

Lipid-related gene in the LIPID MAPS Proteome Database (LMP013534). Gene ID 366013. UniProt Q4FZU1.

Alternate names: ubiquinone biosynthesis protein COQ4 homolog, mitochondrial; coenzyme Q4 homolog; coenzyme Q biosynthesis protein 4 homolog {ECO:0000255 HAMAP-Rule:MF_03111}; ubiquinone biosynthesis protein COQ4 homolog, mitochondrial {ECO:0000255 HAMAP-Rule:MF_03111};
Map Location: 3p12
Function: Component of the coenzyme Q biosynthetic pathway. May play a role in organizing a multi-subunit COQ enzyme complex required for coenzyme Q biosynthesis. Required for steady-state levels of other COQ polypeptides. {ECO:0000255 HAMAP- Rule:MF_03111}.
Pathway: Cofactor biosynthesis; ubiquinone biosynthesis
Similarity: Belongs to the COQ4 family. {ECO:0000255 HAMAP- Rule:MF_03111}.
Subcellular Location: Mitochondrion inner membrane ; Peripheral membrane protein ; Matrix side {ECO:0000255 HAMAP- Rule:MF_03111}.
Subunit: Component of a multi-subunit COQ enzyme complex, composed of at least COQ3, COQ4, COQ5, COQ6, COQ7 and COQ9
GO process: ubiquinone biosynthetic process (IEA)
GO component: extrinsic component of mitochondrial inner membrane (IEA)
Domains: Ubiquinone biosynthesis protein Coq4; Ubiquinone biosynthesis protein Coq4, eukaryotes